Reactions of EC class 1.19.6 outside named pathways (BKMS-react)

- nitrogenase (flavodoxin) (EC 1.19.6.1): reduced flavodoxin + acetylene + ATP + H2O = oxidized flavodoxin + ethene + H2 + ADP + phosphate + H+
   note: natural substrates, generic
   ids: MetaCyc RXN-20189
- nitrogenase (flavodoxin) (EC 1.19.6.1): 6 reduced flavodoxin + N2 + 6 H2O + 6 ATP = 6 oxidized flavodoxin + 2 NH3 + 6 H+ + 6 ADP + 6 phosphate
   note: natural substrates
   ids: BRENDA BS289220
- nitrogenase (flavodoxin) (EC 1.19.6.1): reduced flavodoxin II + N2 + ATP + H2O = oxidized flavodoxin II + H2 + NH3 + ADP + phosphate
   note: natural substrates
   ids: BRENDA BS442537